3-[8-amino-1-(2-phenyl-7-quinolinyl)-3-imidazo[1,5-a]pyrazinyl]-1-methyl-1-cyclobutanol
Type: chemical
Organism: Homo sapiens
Identifier: CHEBI:91402

Targets:
3-[8-amino-1-(2-phenyl-7-quinolinyl)-3-imidazo[1,5-a]pyrazinyl]-1-methyl-1-cyclobutanol (chemical) down-regulates IGF1R by chemical inhibition. Other